One subsystem of iRM23NL: Genome-scale metabolic model of Rothia mucilaginosa DSM20746 (BioModels MODEL2310240001), a genome-scale metabolic model of Rothia mucilaginosa ATCC 25296: 2 reactions and 1 gene.

1. Acetyl-CoA C-acyltransferase (butanoyl-CoA) (r), EC 2.3.1.16, 2.3.1.9
   Acetyl-CoA + Butanoyl-CoA <-> 3-Oxohexanoyl-CoA + CoA  (cytosol)
   Rhea 31111, 31112; KEGG R01177; MetaNetX MNXR95196

2. Fatty-acid-CoA thioesterase (hexadecanoate), EC 3.1.2.2, 3.1.2.22
   H2O + Palmitoyl-CoA (n-C16:0CoA) -> CoA + H+ + Hexadecanoate (n-C16:0)  (cytosol)
   Genes: ROTMU0001_RS03385
   Rhea 16645, 16646; KEGG R01274; MetaNetX MNXR99131

Subsystem: Fatty acid elongation